Organism: Homo sapiens

Complexes listed under this subunit:
1. [this subunit] x2 [PDB; PDB:2o96, PDB:2o95]

Subunit: PSMD7